Terpenoid backbone biosynthesis in an unnamed organism
Subsystem of iRhto1108C (BioModels MODEL2408140001), a genome-scale metabolic model of an unnamed organism. It holds 13 reactions and 13 genes.
The model assigns no subsystems; reactions are grouped by the KEGG pathway of their KEGG reaction, so a group may be only a fragment of its pathway.

1. acetyl-CoA C-acetyltransferase, EC 2.3.1.9
   2 acetyl-CoA → acetoacetyl-CoA + CoA  (cytoplasm)
   Genes: ERG10 [rt0310]

2. hydroxymethylglutaryl CoA synthase, EC 2.3.3.10
   acetoacetyl-CoA + acetyl-CoA + H2O → CoA + H+ + 3-hydroxy-3-methylglutaryl-CoA  (cytoplasm)
   Genes: ERG13 [rt3754]

3. hydroxymethylglutaryl CoA reductase, EC 1.1.1.34
   2 H+ + 3-hydroxy-3-methylglutaryl-CoA + 2 NADPH → CoA + (R)-mevalonate + 2 NADP(+)  (cytoplasm)
   Genes: HMG2 [rt1206]

4. mevalonate kinase (atp), EC 2.7.1.36
   ATP + (R)-mevalonate → (R)-5-phosphomevalonic acid + ADP + H+  (cytoplasm)
   Genes: ERG12 [rt0390]

5. phosphomevalonate kinase, EC 2.7.4.2
   (R)-5-phosphomevalonic acid + ATP → (R)-5-diphosphomevalonic acid + ADP  (cytoplasm)
   Genes: ERG8 [rt0334]

6. mevalonate pyrophoshate decarboxylase, EC 4.1.1.33
   (R)-5-diphosphomevalonic acid + ATP → ADP + CO2 + isopentenyl diphosphate + phosphate  (cytoplasm)
   Genes: MVD1 [rt3542]

7. dimethylallyltranstransferase, EC 2.5.1.1
   prenyl diphosphate + isopentenyl diphosphate → geranyl diphosphate + diphosphate  (cytoplasm)
   Genes: ERG20 [rt4576]

8. geranyltranstransferase, EC 2.5.1.1
   geranyl diphosphate + isopentenyl diphosphate → farnesyl diphosphate + diphosphate  (cytoplasm)
   Genes: ERG20 [rt4576]

9. farnesyltranstransferase, EC 2.5.1.1
   farnesyl diphosphate + isopentenyl diphosphate → geranylgeranyl diphosphate + diphosphate  (cytoplasm)
   Genes: BTS1 [rt8135]

10. isopentenyl-diphosphate D-isomerase, EC 5.3.3.2
   isopentenyl diphosphate ⇌ prenyl diphosphate  (cytoplasm)
   Genes: IDI1 [rt7835]

11. farnesyltranstransferase, EC 2.5.1.29
   farnesyl diphosphate + isopentenyl diphosphate → geranylgeranyl diphosphate + diphosphate  (lipid particle)
   Genes: RER2 [rt4281]

12. hydroxymethylglutaryl CoA synthase, EC 2.3.3.10
   acetoacetyl-CoA + acetyl-CoA + H2O → CoA + H+ + 3-hydroxy-3-methylglutaryl-CoA  (mitochondrion)
   Genes: ERG13 [rt3754]
   Note: YML126C was localized to both cytosol and mitochondria in yeast76 model. This is shut down to prevent acetyl-CoA transport via HMGCOAS_m and HMGCOA system. This will redirect the flux toward ACITL for cytosolic acetyl-CoA production. Closed in the default model.

13. acetyl-CoA C-acyltransferase (acetyl-CoA), EC 2.3.1.9
   acetoacetyl-CoA + CoA → 2 acetyl-CoA  (peroxisome)
   Genes: POT1 [rt5445] or POTx2_rt [rt6860] or POTx3_rt [rt0697]